Curated chemical-gene interactions, Comparative Toxicogenomics Database
Organism: Cavia porcellus

Interactions in context:
- the compound binds to and results in decreased activity of BDKRB2 protein (PMID 11104833)
- the compound inhibits the reaction [FR 190997 binds to and results in increased activity of BDKRB2 protein] (PMID 11104833)
- the compound inhibits the reaction [KNG1 protein alternative form binds to and results in increased activity of BDKRB2 protein] (PMID 11104833)

Compound: MEN 11270 (MeSH C119318)
